Glycerophospholipid Metabolism in Escherichia coli BL21(DE3) (part 2 of 2)
Subsystem of iECD_1391, a genome-scale metabolic model of Escherichia coli BL21(DE3). It holds 246 reactions and 24 genes.

125. 2-acyl-glycerophospho-glycerol acyltransferase (n-C18:1) (2AGPGAT181)
   2-Acyl-sn-glycero-3-phosphoglycerol (n-C18:1) + ATP + Octadecenoate (n-C18:1) -> AMP + Phosphatidylglycerol (dioctadec-11-enoyl, n-C18:1) + Diphosphate  (cytosol)
   Genes: aas [ECD_02684]

126. Aldose reductase (acetol) (ALR4x)
   Acetol cytosol + H+ + Nicotinamide adenine dinucleotide - reduced -> (R)-Propane-1,2-diol + Nicotinamide adenine dinucleotide  (cytosol)
   Genes: gldA [ECD_03831]

127. Glycerophosphodiester phosphodiesterase (Glycerophosphoserine) (GPDDA3), EC 3.1.4.46
   Glycerophosphoserine + H2O -> Glycerol 3-phosphate + H+ + L-Serine  (cytosol)
   Genes: ugpQ [ECD_03298]

128. Glycerophosphodiester phosphodiesterase (Glycerophosphoserine) (GPDDA3pp), EC 3.1.4.46
   Glycerophosphoserine + H2O -> Glycerol 3-phosphate + H+ + L-Serine  (periplasm)
   Genes: glpQ [ECD_02165]

129. Glycerophosphodiester phosphodiesterase (Glycerophosphoinositol) (GPDDA5), EC 3.1.4.44
   Sn-Glycero-3-phospho-1-inositol + H2O -> Glycerol 3-phosphate + H+ + Myo-Inositol  (cytosol)
   Genes: ugpQ [ECD_03298]

130. Glycerophosphodiester phosphodiesterase (Glycerophosphoinositol) (GPDDA5pp), EC 3.1.4.44
   Sn-Glycero-3-phospho-1-inositol + H2O -> Glycerol 3-phosphate + H+ + Myo-Inositol  (periplasm)
   Genes: glpQ [ECD_02165]

131. Glycerophosphodiester phosphodiesterase (Glycerophosphocholine) (GPDDA1), EC 3.1.4.46, 3.1.4.2
   Sn-Glycero-3-phosphocholine + H2O -> Choline + Glycerol 3-phosphate + H+  (cytosol)
   Genes: ugpQ [ECD_03298]

132. Glycerophosphodiester phosphodiesterase (Glycerophosphocholine) (GPDDA1pp), EC 3.1.4.46, 3.1.4.2
   Sn-Glycero-3-phosphocholine + H2O -> Choline + Glycerol 3-phosphate + H+  (periplasm)
   Genes: glpQ [ECD_02165]

133. Lysophospholipase L2 (2-acylglycerophosphotidate, n-C12:0) (LPLIPAL2A120), EC 3.1.1.5
   2-dodecanoyl-sn-glycerol 3-phosphate + H2O -> Dodecanoate (n-C12:0) + Glycerol 3-phosphate + 2 H+  (cytosol)
   Genes: pldB [ECD_03704]

134. Lysophospholipase L2 (2-acylglycerophosphotidate, n-C14:0) (LPLIPAL2A140), EC 3.1.1.5
   2-tetradecanoyl-sn-glycerol 3-phosphate + H2O -> Glycerol 3-phosphate + 2 H+ + Tetradecanoate (n-C14:0)  (cytosol)
   Genes: pldB [ECD_03704]

135. Lysophospholipase L2 (2-acylglycerophosphotidate, n-C14:1) (LPLIPAL2A141), EC 3.1.1.5
   2-tetradec-7-enoyl-sn-glycerol 3-phosphate + H2O -> Glycerol 3-phosphate + 2 H+ + Tetradecenoate (n-C14:1)  (cytosol)
   Genes: pldB [ECD_03704]

136. Lysophospholipase L2 (2-acylglycerophosphotidate, n-C16:0) (LPLIPAL2A160), EC 3.1.1.5
   2-hexadecanoyl-sn-glycerol 3-phosphate + H2O -> Glycerol 3-phosphate + 2 H+ + Hexadecanoate (n-C16:0)  (cytosol)
   Genes: pldB [ECD_03704]

137. Lysophospholipase L2 (2-acylglycerophosphotidate, n-C16:1) (LPLIPAL2A161)
   2-hexadec-9-enoyl-sn-glycerol 3-phosphate + H2O -> Glycerol 3-phosphate + 2 H+ + Hexadecenoate (n-C16:1)  (cytosol)
   Genes: pldB [ECD_03704]

138. Lysophospholipase L2 (2-acylglycerophosphotidate, n-C18:0) (LPLIPAL2A180), EC 3.1.1.5
   2-octadecanoyl-sn-glycerol 3-phosphate + H2O -> Glycerol 3-phosphate + 2 H+ + Octadecanoate (n-C18:0)  (cytosol)
   Genes: pldB [ECD_03704]

139. Lysophospholipase L2 (2-acylglycerophosphotidate, n-C18:1) (LPLIPAL2A181)
   2-octadec-11-enoyl-sn-glycerol 3-phosphate + H2O -> Glycerol 3-phosphate + 2 H+ + Octadecenoate (n-C18:1)  (cytosol)
   Genes: pldB [ECD_03704]

140. Lysophospholipase L2 (2-acylglycerophosphoethanolamine, n-C12:0) (LPLIPAL2E120)
   2-Acyl-sn-glycero-3-phosphoethanolamine (n-C12:0) + H2O -> Dodecanoate (n-C12:0) + Sn-Glycero-3-phosphoethanolamine + H+  (cytosol)
   Genes: pldB [ECD_03704]

141. Lysophospholipase L2 (2-acylglycerophosphoethanolamine, n-C14:0) (LPLIPAL2E140)
   2-Acyl-sn-glycero-3-phosphoethanolamine (n-C14:0) + H2O -> Sn-Glycero-3-phosphoethanolamine + H+ + Tetradecanoate (n-C14:0)  (cytosol)
   Genes: pldB [ECD_03704]

142. Lysophospholipase L2 (2-acylglycerophosphoethanolamine, n-C14:1) (LPLIPAL2E141)
   2-Acyl-sn-glycero-3-phosphoethanolamine (n-C14:1) + H2O -> Sn-Glycero-3-phosphoethanolamine + H+ + Tetradecenoate (n-C14:1)  (cytosol)
   Genes: pldB [ECD_03704]

143. Lysophospholipase L2 (2-acylglycerophosphoethanolamine, n-C16:0) (LPLIPAL2E160), EC 3.1.1.5
   2-Acyl-sn-glycero-3-phosphoethanolamine (n-C16:0) + H2O -> Sn-Glycero-3-phosphoethanolamine + H+ + Hexadecanoate (n-C16:0)  (cytosol)
   Genes: pldB [ECD_03704]

144. Lysophospholipase L2 (2-acylglycerophosphoethanolamine, n-C16:1) (LPLIPAL2E161)
   2-Acyl-sn-glycero-3-phosphoethanolamine (n-C16:1) + H2O -> Sn-Glycero-3-phosphoethanolamine + H+ + Hexadecenoate (n-C16:1)  (cytosol)
   Genes: pldB [ECD_03704]

145. Lysophospholipase L2 (2-acylglycerophosphoethanolamine, n-C18:0) (LPLIPAL2E180), EC 3.1.1.5
   2-Acyl-sn-glycero-3-phosphoethanolamine (n-C18:0) + H2O -> Sn-Glycero-3-phosphoethanolamine + H+ + Octadecanoate (n-C18:0)  (cytosol)
   Genes: pldB [ECD_03704]

146. Lysophospholipase L2 (2-acylglycerophosphoethanolamine, n-C18:1) (LPLIPAL2E181)
   2-Acyl-sn-glycero-3-phosphoethanolamine (n-C18:1) + H2O -> Sn-Glycero-3-phosphoethanolamine + H+ + Octadecenoate (n-C18:1)  (cytosol)
   Genes: pldB [ECD_03704]

147. Lysophospholipase L2 (2-acylglycerophosphoglycerol, n-C12:0) (LPLIPAL2G120)
   2-Acyl-sn-glycero-3-phosphoglycerol (n-C12:0) + H2O -> Dodecanoate (n-C12:0) + Glycerophosphoglycerol + H+  (cytosol)
   Genes: pldB [ECD_03704]

148. Lysophospholipase L2 (2-acylglycerophosphoglycerol, n-C14:0) (LPLIPAL2G140)
   2-Acyl-sn-glycero-3-phosphoglycerol (n-C14:0) + H2O -> Glycerophosphoglycerol + H+ + Tetradecanoate (n-C14:0)  (cytosol)
   Genes: pldB [ECD_03704]

149. Lysophospholipase L2 (2-acylglycerophosphoglycerol, n-C14:1) (LPLIPAL2G141)
   2-Acyl-sn-glycero-3-phosphoglycerol (n-C14:1) + H2O -> Glycerophosphoglycerol + H+ + Tetradecenoate (n-C14:1)  (cytosol)
   Genes: pldB [ECD_03704]

150. Lysophospholipase L2 (2-acylglycerophosphoglycerol, n-C16:0) (LPLIPAL2G160)
   2-Acyl-sn-glycero-3-phosphoglycerol (n-C16:0) + H2O -> Glycerophosphoglycerol + H+ + Hexadecanoate (n-C16:0)  (cytosol)
   Genes: pldB [ECD_03704]

151. Lysophospholipase L2 (2-acylglycerophosphoglycerol, n-C16:1) (LPLIPAL2G161)
   2-Acyl-sn-glycero-3-phosphoglycerol (n-C16:1) + H2O -> Glycerophosphoglycerol + H+ + Hexadecenoate (n-C16:1)  (cytosol)
   Genes: pldB [ECD_03704]

152. Lysophospholipase L2 (2-acylglycerophosphoglycerol, n-C18:0) (LPLIPAL2G180)
   2-Acyl-sn-glycero-3-phosphoglycerol (n-C18:0) + H2O -> Glycerophosphoglycerol + H+ + Octadecanoate (n-C18:0)  (cytosol)
   Genes: pldB [ECD_03704]

153. Lysophospholipase L2 (2-acylglycerophosphoglycerol, n-C18:1) (LPLIPAL2G181)
   2-Acyl-sn-glycero-3-phosphoglycerol (n-C18:1) + H2O -> Glycerophosphoglycerol + H+ + Octadecenoate (n-C18:1)  (cytosol)
   Genes: pldB [ECD_03704]

154. Phosphatidylglycerol phosphate phosphatase (periplasm, n-C14:0) (PGPP120pp), EC 3.1.3.27
   H2O + Phosphatidylglycerophosphate (didodecanoyl, n-C12:0) -> Phosphatidylglycerol (didodecanoyl, n-C12:0) + Phosphate  (periplasm)
   Genes: pgpA [ECD_00366] or pgpB [ECD_01255]

155. Cardiolipin synthase (periplasmic, n-C12:0) (CLPNS120pp)
   2 Phosphatidylglycerol (didodecanoyl, n-C12:0) <-> Cardiolipin (tetradodecanoyl, n-C12:0) + Glycerol  (periplasm)
   Genes: ybhO [ECD_00756] or cls [ECD_01223]

156. Cardiolipin hydrolase (periplasm, n-C12:0) (CLPNH120pp)
   Cardiolipin (tetradodecanoyl, n-C12:0) + H2O -> H+ + 1,2-didodecanoyl-sn-glycerol 3-phosphate + Phosphatidylglycerol (didodecanoyl, n-C12:0)  (periplasm)

157. Phosphatidate phosphatase (periplasmic, n-C12:0) (PAPA120pp)
   H2O + 1,2-didodecanoyl-sn-glycerol 3-phosphate -> 1,2-Diacyl-sn-glycerol (didodecanoyl, n-C12:0) + Phosphate  (periplasm)
   Genes: pgpB [ECD_01255]

158. Phospholipase A1 (phosphatidate, n-C12:0) (periplasm) (PLIPA1A120pp), EC 3.1.1.32
   H2O + 1,2-didodecanoyl-sn-glycerol 3-phosphate -> 2-dodecanoyl-sn-glycerol 3-phosphate + Dodecanoate (n-C12:0)  (periplasm)
   Genes: pldA [ECD_03700]

159. Phospholipase A2 (phosphatidate, n-C12:0) (periplasm) (PLIPA2A120pp), EC 3.1.1.4
   H2O + 1,2-didodecanoyl-sn-glycerol 3-phosphate -> 1-dodecanoyl-sn-glycerol 3-phosphate + Dodecanoate (n-C12:0) + H+  (periplasm)
   Genes: pldA [ECD_03700]

160. Lysophospholipase L1 (2-acylglycerophosphotidate, n-C12:0) (periplasm) (LPLIPAL1A120pp), EC 3.1.1.5
   1-dodecanoyl-sn-glycerol 3-phosphate + H2O -> Dodecanoate (n-C12:0) + Glycerol 3-phosphate + H+  (periplasm)
   Genes: tesA [ECD_00445]

161. Phospholipase A1 (phosphatidylglycerol, n-C12:0) (periplasm) (PLIPA1G120pp)
   H2O + Phosphatidylglycerol (didodecanoyl, n-C12:0) -> 2-Acyl-sn-glycero-3-phosphoglycerol (n-C12:0) + Dodecanoate (n-C12:0) + H+  (periplasm)
   Genes: pldA [ECD_03700]

162. Phospholipase A2 (phosphatidylglycerol, n-C12:0) (periplasm) (PLIPA2G120pp)
   H2O + Phosphatidylglycerol (didodecanoyl, n-C12:0) -> 1-Acyl-sn-glycero-3-phosphoglycerol (n-C12:0) + Dodecanoate (n-C12:0) + H+  (periplasm)
   Genes: pldA [ECD_03700]

163. Lysophospholipase L1 (2-acylglycerophosphoglycerol, n-C12:0) (periplasm) (LPLIPAL1G120pp)
   1-Acyl-sn-glycero-3-phosphoglycerol (n-C12:0) + H2O -> Dodecanoate (n-C12:0) + Glycerophosphoglycerol + H+  (periplasm)
   Genes: tesA [ECD_00445]

164. Glycerophosphodiester phosphodiesterase (Glycerophosphoglycerol) (GPDDA4pp), EC 3.1.4.46
   Glycerophosphoglycerol + H2O -> Glycerol 3-phosphate + Glycerol + H+  (periplasm)
   Genes: glpQ [ECD_02165]

165. Cardiolipin synthase (periplasmic, n-C14:0) (CLPNS140pp)
   2 Phosphatidylglycerol (ditetradecanoyl, n-C14:0) <-> Cardiolipin (tetratetradecanoyl, n-C14:0) + Glycerol  (periplasm)
   Genes: cls [ECD_01223] or ybhO [ECD_00756]

166. Cardiolipin hydrolase (periplasm, n-C14:0) (CLPNH140pp)
   Cardiolipin (tetratetradecanoyl, n-C14:0) + H2O -> H+ + 1,2-ditetradecanoyl-sn-glycerol 3-phosphate + Phosphatidylglycerol (ditetradecanoyl, n-C14:0)  (periplasm)

167. Phosphatidate phosphatase (periplasmic, n-C14:0) (PAPA140pp)
   H2O + 1,2-ditetradecanoyl-sn-glycerol 3-phosphate -> 1,2-Diacyl-sn-glycerol (ditetradecanoyl, n-C14:0) + Phosphate  (periplasm)
   Genes: pgpB [ECD_01255]

168. Phospholipase A1 (phosphatidate, n-C14:0) (periplasm) (PLIPA1A140pp), EC 3.1.1.32
   H2O + 1,2-ditetradecanoyl-sn-glycerol 3-phosphate -> 2-tetradecanoyl-sn-glycerol 3-phosphate + Tetradecanoate (n-C14:0)  (periplasm)
   Genes: pldA [ECD_03700]

169. Phospholipase A2 (phosphatidate, n-C14:0) (periplasm) (PLIPA2A140pp), EC 3.1.1.4
   H2O + 1,2-ditetradecanoyl-sn-glycerol 3-phosphate -> 1-tetradecanoyl-sn-glycerol 3-phosphate + H+ + Tetradecanoate (n-C14:0)  (periplasm)
   Genes: pldA [ECD_03700]

170. Lysophospholipase L1 (2-acylglycerophosphotidate, n-C14:0) (periplasm) (LPLIPAL1A140pp), EC 3.1.1.5
   1-tetradecanoyl-sn-glycerol 3-phosphate + H2O -> Glycerol 3-phosphate + H+ + Tetradecanoate (n-C14:0)  (periplasm)
   Genes: tesA [ECD_00445]

171. Phospholipase A1 (phosphatidylglycerol, n-C14:0) (periplasm) (PLIPA1G140pp)
   H2O + Phosphatidylglycerol (ditetradecanoyl, n-C14:0) -> 2-Acyl-sn-glycero-3-phosphoglycerol (n-C14:0) + H+ + Tetradecanoate (n-C14:0)  (periplasm)
   Genes: pldA [ECD_03700]

172. Phospholipase A2 (phosphatidylglycerol, n-C14:0) (periplasm) (PLIPA2G140pp)
   H2O + Phosphatidylglycerol (ditetradecanoyl, n-C14:0) -> 1-Acyl-sn-glycero-3-phosphoglycerol (n-C14:0) + H+ + Tetradecanoate (n-C14:0)  (periplasm)
   Genes: pldA [ECD_03700]

173. Lysophospholipase L1 (2-acylglycerophosphoglycerol, n-C14:0) (periplasm) (LPLIPAL1G140pp)
   1-Acyl-sn-glycero-3-phosphoglycerol (n-C14:0) + H2O -> Glycerophosphoglycerol + H+ + Tetradecanoate (n-C14:0)  (periplasm)
   Genes: tesA [ECD_00445]

174. Cardiolipin synthase (periplasmic, n-C14:1) (CLPNS141pp)
   2 Phosphatidylglycerol (ditetradec-7-enoyl, n-C14:1) <-> Cardiolipin (tetratetradec-7-enoyl, n-C14:1) + Glycerol  (periplasm)
   Genes: ybhO [ECD_00756] or cls [ECD_01223]

175. Cardiolipin hydrolase (periplasm, n-C14:1) (CLPNH141pp)
   Cardiolipin (tetratetradec-7-enoyl, n-C14:1) + H2O -> H+ + 1,2-ditetradec-7-enoyl-sn-glycerol 3-phosphate + Phosphatidylglycerol (ditetradec-7-enoyl, n-C14:1)  (periplasm)

176. Phosphatidate phosphatase (periplasmic, n-C14:1) (PAPA141pp)
   H2O + 1,2-ditetradec-7-enoyl-sn-glycerol 3-phosphate -> 1,2-Diacyl-sn-glycerol (ditetradec-7-enoyl, n-C14:1) + Phosphate  (periplasm)
   Genes: pgpB [ECD_01255]

177. Phospholipase A1 (phosphatidate, n-C14:1) (periplasm) (PLIPA1A141pp), EC 3.1.1.32
   H2O + 1,2-ditetradec-7-enoyl-sn-glycerol 3-phosphate -> 2-tetradec-7-enoyl-sn-glycerol 3-phosphate + Tetradecenoate (n-C14:1)  (periplasm)
   Genes: pldA [ECD_03700]

178. Phospholipase A2 (phosphatidate, n-C14:1) (periplasm) (PLIPA2A141pp), EC 3.1.1.4
   H2O + 1,2-ditetradec-7-enoyl-sn-glycerol 3-phosphate -> 1-tetradec-7-enoyl-sn-glycerol 3-phosphate + H+ + Tetradecenoate (n-C14:1)  (periplasm)
   Genes: pldA [ECD_03700]

179. Lysophospholipase L1 (2-acylglycerophosphotidate, n-C14:1) (periplasm) (LPLIPAL1A141pp), EC 3.1.1.5
   1-tetradec-7-enoyl-sn-glycerol 3-phosphate + H2O -> Glycerol 3-phosphate + H+ + Tetradecenoate (n-C14:1)  (periplasm)
   Genes: tesA [ECD_00445]

180. Phospholipase A1 (phosphatidylglycerol, n-C14:1) (periplasm) (PLIPA1G141pp)
   H2O + Phosphatidylglycerol (ditetradec-7-enoyl, n-C14:1) -> 2-Acyl-sn-glycero-3-phosphoglycerol (n-C14:1) + H+ + Tetradecenoate (n-C14:1)  (periplasm)
   Genes: pldA [ECD_03700]

181. Phospholipase A2 (phosphatidylglycerol, n-C14:1) (periplasm) (PLIPA2G141pp)
   H2O + Phosphatidylglycerol (ditetradec-7-enoyl, n-C14:1) -> 1-Acyl-sn-glycero-3-phosphoglycerol (n-C14:1) + H+ + Tetradecenoate (n-C14:1)  (periplasm)
   Genes: pldA [ECD_03700]

182. Lysophospholipase L1 (2-acylglycerophosphoglycerol, n-C14:1) (periplasm) (LPLIPAL1G141pp)
   1-Acyl-sn-glycero-3-phosphoglycerol (n-C14:1) + H2O -> Glycerophosphoglycerol + H+ + Tetradecenoate (n-C14:1)  (periplasm)
   Genes: tesA [ECD_00445]

183. Cardiolipin synthase (periplasmic, n-C16:0) (CLPNS160pp)
   2 Phosphatidylglycerol (dihexadecanoyl, n-C16:0) <-> Cardiolipin (tetrahexadecanoyl, n-C16:0) + Glycerol  (periplasm)
   Genes: ybhO [ECD_00756] or cls [ECD_01223]

184. Cardiolipin hydrolase (periplasm, n-C16:0) (CLPNH160pp)
   Cardiolipin (tetrahexadecanoyl, n-C16:0) + H2O -> H+ + 1,2-dihexadecanoyl-sn-glycerol 3-phosphate + Phosphatidylglycerol (dihexadecanoyl, n-C16:0)  (periplasm)

185. Phosphatidate phosphatase (periplasmic, n-C16:0) (PAPA160pp), EC 3.1.3.4
   H2O + 1,2-dihexadecanoyl-sn-glycerol 3-phosphate -> 1,2-Diacyl-sn-glycerol (dihexadecanoyl, n-C16:0) + Phosphate  (periplasm)
   Genes: pgpB [ECD_01255]

186. Phospholipase A1 (phosphatidate, n-C16:0) (periplasm) (PLIPA1A160pp), EC 3.1.1.32
   H2O + 1,2-dihexadecanoyl-sn-glycerol 3-phosphate -> 2-hexadecanoyl-sn-glycerol 3-phosphate + Hexadecanoate (n-C16:0)  (periplasm)
   Genes: pldA [ECD_03700]

187. Phospholipase A2 (phosphatidate, n-C16:0) (periplasm) (PLIPA2A160pp), EC 3.1.1.4
   H2O + 1,2-dihexadecanoyl-sn-glycerol 3-phosphate -> 1-hexadecanoyl-sn-glycerol 3-phosphate + H+ + Hexadecanoate (n-C16:0)  (periplasm)
   Genes: pldA [ECD_03700]

188. Lysophospholipase L1 (2-acylglycerophosphotidate, n-C16:0) (periplasm) (LPLIPAL1A160pp), EC 3.1.1.5
   1-hexadecanoyl-sn-glycerol 3-phosphate + H2O -> Glycerol 3-phosphate + H+ + Hexadecanoate (n-C16:0)  (periplasm)
   Genes: tesA [ECD_00445]

189. Phospholipase A1 (phosphatidylglycerol, n-C16:0) (periplasm) (PLIPA1G160pp)
   H2O + Phosphatidylglycerol (dihexadecanoyl, n-C16:0) -> 2-Acyl-sn-glycero-3-phosphoglycerol (n-C16:0) + H+ + Hexadecanoate (n-C16:0)  (periplasm)
   Genes: pldA [ECD_03700]

190. Phospholipase A2 (phosphatidylglycerol, n-C16:0) (periplasm) (PLIPA2G160pp)
   H2O + Phosphatidylglycerol (dihexadecanoyl, n-C16:0) -> 1-Acyl-sn-glycero-3-phosphoglycerol (n-C16:0) + H+ + Hexadecanoate (n-C16:0)  (periplasm)
   Genes: pldA [ECD_03700]

191. Lysophospholipase L1 (2-acylglycerophosphoglycerol, n-C16:0) (periplasm) (LPLIPAL1G160pp)
   1-Acyl-sn-glycero-3-phosphoglycerol (n-C16:0) + H2O -> Glycerophosphoglycerol + H+ + Hexadecanoate (n-C16:0)  (periplasm)
   Genes: tesA [ECD_00445]

192. Cardiolipin synthase (periplasmic, n-C16:1) (CLPNS161pp)
   2 Phosphatidylglycerol (dihexadec-9-enoyl, n-C16:1) <-> Cardiolipin (tetrahexadec-9-enoyl, n-C16:1) + Glycerol  (periplasm)
   Genes: cls [ECD_01223] or ybhO [ECD_00756]

193. Cardiolipin hydrolase (periplasm, n-C16:1) (CLPNH161pp)
   Cardiolipin (tetrahexadec-9-enoyl, n-C16:1) + H2O -> H+ + 1,2-dihexadec-9-enoyl-sn-glycerol 3-phosphate + Phosphatidylglycerol (dihexadec-9-enoyl, n-C16:1)  (periplasm)

194. Phosphatidate phosphatase (periplasmic, n-C16:1) (PAPA161pp)
   H2O + 1,2-dihexadec-9-enoyl-sn-glycerol 3-phosphate -> 1,2-Diacyl-sn-glycerol (dihexadec-9-enoyl, n-C16:1) + Phosphate  (periplasm)
   Genes: pgpB [ECD_01255]

195. Phospholipase A1 (phosphatidate, n-C16:1) (periplasm) (PLIPA1A161pp)
   H2O + 1,2-dihexadec-9-enoyl-sn-glycerol 3-phosphate -> 2-hexadec-9-enoyl-sn-glycerol 3-phosphate + Hexadecenoate (n-C16:1)  (periplasm)
   Genes: pldA [ECD_03700]

196. Phospholipase A2 (phosphatidate, n-C16:1) (periplasm) (PLIPA2A161pp)
   H2O + 1,2-dihexadec-9-enoyl-sn-glycerol 3-phosphate -> 1-hexadec-9-enoyl-sn-glycerol 3-phosphate + H+ + Hexadecenoate (n-C16:1)  (periplasm)
   Genes: pldA [ECD_03700]

197. Lysophospholipase L1 (2-acylglycerophosphotidate, n-C16:1) (periplasm) (LPLIPAL1A161pp)
   1-hexadec-9-enoyl-sn-glycerol 3-phosphate + H2O -> Glycerol 3-phosphate + H+ + Hexadecenoate (n-C16:1)  (periplasm)
   Genes: tesA [ECD_00445]

198. Phospholipase A1 (phosphatidylglycerol, n-C16:1) (periplasm) (PLIPA1G161pp)
   H2O + Phosphatidylglycerol (dihexadec-9-enoyl, n-C16:1) -> 2-Acyl-sn-glycero-3-phosphoglycerol (n-C16:1) + H+ + Hexadecenoate (n-C16:1)  (periplasm)
   Genes: pldA [ECD_03700]

199. Phospholipase A2 (phosphatidylglycerol, n-C16:1) (periplasm) (PLIPA2G161pp)
   H2O + Phosphatidylglycerol (dihexadec-9-enoyl, n-C16:1) -> 1-Acyl-sn-glycero-3-phosphoglycerol (n-C16:1) + H+ + Hexadecenoate (n-C16:1)  (periplasm)
   Genes: pldA [ECD_03700]

200. Lysophospholipase L1 (2-acylglycerophosphoglycerol, n-C16:1) (periplasm) (LPLIPAL1G161pp)
   1-Acyl-sn-glycero-3-phosphoglycerol (n-C16:1) + H2O -> Glycerophosphoglycerol + H+ + Hexadecenoate (n-C16:1)  (periplasm)
   Genes: tesA [ECD_00445]

201. Cardiolipin synthase (periplasmic, n-C18:0) (CLPNS180pp)
   2 Phosphatidylglycerol (dioctadecanoyl, n-C18:0) <-> Cardiolipin (tetraoctadecanoyl, n-C18:0) + Glycerol  (periplasm)
   Genes: ybhO [ECD_00756] or cls [ECD_01223]

202. Cardiolipin hydrolase (periplasm, n-C18:0) (CLPNH180pp)
   Cardiolipin (tetraoctadecanoyl, n-C18:0) + H2O -> H+ + 1,2-dioctadecanoyl-sn-glycerol 3-phosphate + Phosphatidylglycerol (dioctadecanoyl, n-C18:0)  (periplasm)

203. Phosphatidate phosphatase (periplasmic, n-C18:0) (PAPA180pp)
   H2O + 1,2-dioctadecanoyl-sn-glycerol 3-phosphate -> 1,2-Diacyl-sn-glycerol (dioctadecanoyl, n-C18:0) + Phosphate  (periplasm)
   Genes: pgpB [ECD_01255]

204. Phospholipase A1 (phosphatidate, n-C18:0) (periplasm) (PLIPA1A180pp), EC 3.1.1.32
   H2O + 1,2-dioctadecanoyl-sn-glycerol 3-phosphate -> 2-octadecanoyl-sn-glycerol 3-phosphate + Octadecanoate (n-C18:0)  (periplasm)
   Genes: pldA [ECD_03700]

205. Phospholipase A2 (phosphatidate, n-C18:0) (periplasm) (PLIPA2A180pp), EC 3.1.1.4
   H2O + 1,2-dioctadecanoyl-sn-glycerol 3-phosphate -> 1-octadecanoyl-sn-glycerol 3-phosphate + H+ + Octadecanoate (n-C18:0)  (periplasm)
   Genes: pldA [ECD_03700]

206. Lysophospholipase L1 (2-acylglycerophosphotidate, n-C18:0) (periplasm) (LPLIPAL1A180pp), EC 3.1.1.5
   1-octadecanoyl-sn-glycerol 3-phosphate + H2O -> Glycerol 3-phosphate + H+ + Octadecanoate (n-C18:0)  (periplasm)
   Genes: tesA [ECD_00445]

207. Phospholipase A1 (phosphatidylglycerol, n-C18:0) (periplasm) (PLIPA1G180pp)
   H2O + Phosphatidylglycerol (dioctadecanoyl, n-C18:0) -> 2-Acyl-sn-glycero-3-phosphoglycerol (n-C18:0) + H+ + Octadecanoate (n-C18:0)  (periplasm)
   Genes: pldA [ECD_03700]

208. Phospholipase A2 (phosphatidylglycerol, n-C18:0) (periplasm) (PLIPA2G180pp)
   H2O + Phosphatidylglycerol (dioctadecanoyl, n-C18:0) -> 1-Acyl-sn-glycero-3-phosphoglycerol (n-C18:0) + H+ + Octadecanoate (n-C18:0)  (periplasm)
   Genes: pldA [ECD_03700]

209. Lysophospholipase L1 (2-acylglycerophosphoglycerol, n-C18:0) (periplasm) (LPLIPAL1G180pp)
   1-Acyl-sn-glycero-3-phosphoglycerol (n-C18:0) + H2O -> Glycerophosphoglycerol + H+ + Octadecanoate (n-C18:0)  (periplasm)
   Genes: tesA [ECD_00445]

210. Cardiolipin synthase (periplasmic, n-C18:1) (CLPNS181pp)
   2 Phosphatidylglycerol (dioctadec-11-enoyl, n-C18:1) <-> Cardiolipin (tetraoctadec-11-enoyl, n-C18:1) + Glycerol  (periplasm)
   Genes: ybhO [ECD_00756] or cls [ECD_01223]

211. Cardiolipin hydrolase (periplasm, n-C18:1) (CLPNH181pp)
   Cardiolipin (tetraoctadec-11-enoyl, n-C18:1) + H2O -> H+ + 1,2-dioctadec-11-enoyl-sn-glycerol 3-phosphate + Phosphatidylglycerol (dioctadec-11-enoyl, n-C18:1)  (periplasm)

212. Phosphatidate phosphatase (periplasmic, n-C18:1) (PAPA181pp)
   H2O + 1,2-dioctadec-11-enoyl-sn-glycerol 3-phosphate -> 1,2-Diacyl-sn-glycerol (dioctadec-11-enoyl, n-C18:1) + Phosphate  (periplasm)
   Genes: pgpB [ECD_01255]

213. Phospholipase A1 (phosphatidate, n-C18:1) (periplasm) (PLIPA1A181pp)
   H2O + 1,2-dioctadec-11-enoyl-sn-glycerol 3-phosphate -> 2-octadec-11-enoyl-sn-glycerol 3-phosphate + Octadecenoate (n-C18:1)  (periplasm)
   Genes: pldA [ECD_03700]

214. Phospholipase A2 (phosphatidate, n-C18:1) (periplasm) (PLIPA2A181pp)
   H2O + 1,2-dioctadec-11-enoyl-sn-glycerol 3-phosphate -> 1-octadec-11-enoyl-sn-glycerol 3-phosphate + H+ + Octadecenoate (n-C18:1)  (periplasm)
   Genes: pldA [ECD_03700]

215. Lysophospholipase L1 (2-acylglycerophosphotidate, n-C18:1) (periplasm) (LPLIPAL1A181pp)
   1-octadec-11-enoyl-sn-glycerol 3-phosphate + H2O -> Glycerol 3-phosphate + H+ + Octadecenoate (n-C18:1)  (periplasm)
   Genes: tesA [ECD_00445]

216. Phospholipase A1 (phosphatidylglycerol, n-C18:1) (periplasm) (PLIPA1G181pp)
   H2O + Phosphatidylglycerol (dioctadec-11-enoyl, n-C18:1) -> 2-Acyl-sn-glycero-3-phosphoglycerol (n-C18:1) + H+ + Octadecenoate (n-C18:1)  (periplasm)
   Genes: pldA [ECD_03700]

217. Phospholipase A2 (phosphatidylglycerol, n-C18:1) (periplasm) (PLIPA2G181pp)
   H2O + Phosphatidylglycerol (dioctadec-11-enoyl, n-C18:1) -> 1-Acyl-sn-glycero-3-phosphoglycerol (n-C18:1) + H+ + Octadecenoate (n-C18:1)  (periplasm)
   Genes: pldA [ECD_03700]

218. Lysophospholipase L1 (2-acylglycerophosphoglycerol, n-C18:1) (periplasm) (LPLIPAL1G181pp)
   1-Acyl-sn-glycero-3-phosphoglycerol (n-C18:1) + H2O -> Glycerophosphoglycerol + H+ + Octadecenoate (n-C18:1)  (periplasm)
   Genes: tesA [ECD_00445]

219. Phosphatidylglycerol phosphate phosphatase (periplasm, n-C14:0) (PGPP140pp)
   H2O + Phosphatidylglycerophosphate (ditetradecanoyl, n-C14:0) -> Phosphatidylglycerol (ditetradecanoyl, n-C14:0) + Phosphate  (periplasm)
   Genes: pgpA [ECD_00366] or pgpB [ECD_01255]

220. Phosphatidylglycerol phosphate phosphatase (periplasm, n-C14:1) (PGPP141pp)
   H2O + Phosphatidylglycerophosphate (ditetradec-7-enoyl, n-C14:1) -> Phosphatidylglycerol (ditetradec-7-enoyl, n-C14:1) + Phosphate  (periplasm)
   Genes: pgpA [ECD_00366] or pgpB [ECD_01255]

221. Phosphatidylglycerol phosphate phosphatase (periplasm, n-C16:0) (PGPP160pp), EC 3.1.3.27
   H2O + Phosphatidylglycerophosphate (dihexadecanoyl, n-C16:0) -> Phosphatidylglycerol (dihexadecanoyl, n-C16:0) + Phosphate  (periplasm)
   Genes: pgpA [ECD_00366] or pgpB [ECD_01255]

222. Phosphatidylglycerol phosphate phosphatase (periplasm, n-C16:1) (PGPP161pp), EC 3.1.3.27
   H2O + Phosphatidylglycerophosphate (dihexadec-9-enoyl, n-C16:1) -> Phosphatidylglycerol (dihexadec-9-enoyl, n-C16:1) + Phosphate  (periplasm)
   Genes: pgpA [ECD_00366] or pgpB [ECD_01255]

223. Phosphatidylglycerol phosphate phosphatase (periplasm, n-C18:0) (PGPP180pp), EC 3.1.3.27
   H2O + Phosphatidylglycerophosphate (dioctadecanoyl, n-C18:0) -> Phosphatidylglycerol (dioctadecanoyl, n-C18:0) + Phosphate  (periplasm)
   Genes: pgpA [ECD_00366] or pgpB [ECD_01255]

224. Phosphatidylglycerol phosphate phosphatase (periplasm, n-C18:1) (PGPP181pp), EC 3.1.3.27
   H2O + Phosphatidylglycerophosphate (dioctadec-11-enoyl, n-C18:1) -> Phosphatidylglycerol (dioctadec-11-enoyl, n-C18:1) + Phosphate  (periplasm)
   Genes: pgpA [ECD_00366] or pgpB [ECD_01255]

225. Phospholipase A1 (phosphatidylethanolamine, n-C12:0) (periplasm) (PLIPA1E120pp)
   H2O + Phosphatidylethanolamine (didodecanoyl, n-C12:0) -> 2-Acyl-sn-glycero-3-phosphoethanolamine (n-C12:0) + Dodecanoate (n-C12:0) + H+  (periplasm)
   Genes: pldA [ECD_03700]

226. Phospholipase A1 (phosphatidylethanolamine, n-C14:0) (periplasm) (PLIPA1E140pp)
   H2O + Phosphatidylethanolamine (ditetradecanoyl, n-C14:0) -> 2-Acyl-sn-glycero-3-phosphoethanolamine (n-C14:0) + H+ + Tetradecanoate (n-C14:0)  (periplasm)
   Genes: pldA [ECD_03700]

227. Phospholipase A1 (phosphatidylethanolamine, n-C14:1) (periplasm) (PLIPA1E141pp)
   H2O + Phosphatidylethanolamine (ditetradec-7-enoyl, n-C14:1) -> 2-Acyl-sn-glycero-3-phosphoethanolamine (n-C14:1) + H+ + Tetradecenoate (n-C14:1)  (periplasm)
   Genes: pldA [ECD_03700]

228. Phospholipase A1 (phosphatidylethanolamine, n-C16:0) (periplasm) (PLIPA1E160pp), EC 3.1.1.32
   H2O + Phosphatidylethanolamine (dihexadecanoyl, n-C16:0) -> 2-Acyl-sn-glycero-3-phosphoethanolamine (n-C16:0) + H+ + Hexadecanoate (n-C16:0)  (periplasm)
   Genes: pldA [ECD_03700]

229. Phospholipase A1 (phosphatidylethanolamine, n-C16:1) (periplasm) (PLIPA1E161pp)
   H2O + Phosphatidylethanolamine (dihexadec-9enoyl, n-C16:1) -> 2-Acyl-sn-glycero-3-phosphoethanolamine (n-C16:1) + H+ + Hexadecenoate (n-C16:1)  (periplasm)
   Genes: pldA [ECD_03700]

230. Phospholipase A1 (phosphatidylethanolamine, n-C18:0) (periplasm) (PLIPA1E180pp), EC 3.1.1.32
   H2O + Phosphatidylethanolamine (dioctadecanoyl, n-C18:0) -> 2-Acyl-sn-glycero-3-phosphoethanolamine (n-C18:0) + H+ + Octadecanoate (n-C18:0)  (periplasm)
   Genes: pldA [ECD_03700]

231. Phospholipase A1 (phosphatidylethanolamine, n-C18:1) (periplasm) (PLIPA1E181pp)
   H2O + Phosphatidylethanolamine (dioctadec-11-enoyl, n-C18:1) -> 2-Acyl-sn-glycero-3-phosphoethanolamine (n-C18:1) + H+ + Octadecenoate (n-C18:1)  (periplasm)
   Genes: pldA [ECD_03700]

232. Phospholipase A2 (phosphatidylethanolamine, n-C12:0) (periplasm) (PLIPA2E120pp)
   H2O + Phosphatidylethanolamine (didodecanoyl, n-C12:0) -> 1-Acyl-sn-glycero-3-phosphoethanolamine (n-C12:0) + Dodecanoate (n-C12:0) + H+  (periplasm)
   Genes: pldA [ECD_03700]

233. Lysophospholipase L1 (2-acylglycerophosphoethanolamine, n-C12:0) (periplasm) (LPLIPAL1E120pp)
   1-Acyl-sn-glycero-3-phosphoethanolamine (n-C12:0) + H2O -> Dodecanoate (n-C12:0) + Sn-Glycero-3-phosphoethanolamine + H+  (periplasm)
   Genes: tesA [ECD_00445]

234. Glycerophosphodiester phosphodiesterase (Glycerophosphoethanolamine) (GPDDA2pp), EC 3.1.4.46, 3.1.4.2
   Sn-Glycero-3-phosphoethanolamine + H2O -> Ethanolamine + Glycerol 3-phosphate + H+  (periplasm)
   Genes: glpQ [ECD_02165]

235. Phospholipase A2 (phosphatidylethanolamine, n-C14:0) (periplasm) (PLIPA2E140pp)
   H2O + Phosphatidylethanolamine (ditetradecanoyl, n-C14:0) -> 1-Acyl-sn-glycero-3-phosphoethanolamine (n-C14:0) + H+ + Tetradecanoate (n-C14:0)  (periplasm)
   Genes: pldA [ECD_03700]

236. Lysophospholipase L1 (2-acylglycerophosphoethanolamine, n-C14:0) (periplasm) (LPLIPAL1E140pp)
   1-Acyl-sn-glycero-3-phosphoethanolamine (n-C14:0) + H2O -> Sn-Glycero-3-phosphoethanolamine + H+ + Tetradecanoate (n-C14:0)  (periplasm)
   Genes: tesA [ECD_00445]

237. Phospholipase A2 (phosphatidylethanolamine, n-C14:1) (periplasm) (PLIPA2E141pp)
   H2O + Phosphatidylethanolamine (ditetradec-7-enoyl, n-C14:1) -> 1-Acyl-sn-glycero-3-phosphoethanolamine (n-C14:1) + H+ + Tetradecenoate (n-C14:1)  (periplasm)
   Genes: pldA [ECD_03700]

238. Lysophospholipase L1 (2-acylglycerophosphoethanolamine, n-C14:1) (periplasm) (LPLIPAL1E141pp)
   1-Acyl-sn-glycero-3-phosphoethanolamine (n-C14:1) + H2O -> Sn-Glycero-3-phosphoethanolamine + H+ + Tetradecenoate (n-C14:1)  (periplasm)
   Genes: tesA [ECD_00445]

239. Phospholipase A2 (phosphatidylethanolamine, n-C16:0) (periplasm) (PLIPA2E160pp)
   H2O + Phosphatidylethanolamine (dihexadecanoyl, n-C16:0) -> 1-Acyl-sn-glycero-3-phosphoethanolamine (n-C16:0) + H+ + Hexadecanoate (n-C16:0)  (periplasm)
   Genes: pldA [ECD_03700]

240. Lysophospholipase L1 (2-acylglycerophosphoethanolamine, n-C16:0) (periplasm) (LPLIPAL1E160pp)
   1-Acyl-sn-glycero-3-phosphoethanolamine (n-C16:0) + H2O -> Sn-Glycero-3-phosphoethanolamine + H+ + Hexadecanoate (n-C16:0)  (periplasm)
   Genes: tesA [ECD_00445]

241. Phospholipase A2 (phosphatidylethanolamine, n-C16:1) (periplasm) (PLIPA2E161pp)
   H2O + Phosphatidylethanolamine (dihexadec-9enoyl, n-C16:1) -> 1-Acyl-sn-glycero-3-phosphoethanolamine (n-C16:1) + H+ + Hexadecenoate (n-C16:1)  (periplasm)
   Genes: pldA [ECD_03700]

242. Lysophospholipase L1 (2-acylglycerophosphoethanolamine, n-C16:1) (periplasm) (LPLIPAL1E161pp)
   1-Acyl-sn-glycero-3-phosphoethanolamine (n-C16:1) + H2O -> Sn-Glycero-3-phosphoethanolamine + H+ + Hexadecenoate (n-C16:1)  (periplasm)
   Genes: tesA [ECD_00445]

243. Phospholipase A2 (phosphatidylethanolamine, n-C18:0) (periplasm) (PLIPA2E180pp)
   H2O + Phosphatidylethanolamine (dioctadecanoyl, n-C18:0) -> 1-Acyl-sn-glycero-3-phosphoethanolamine (n-C18:0) + H+ + Octadecanoate (n-C18:0)  (periplasm)
   Genes: pldA [ECD_03700]

244. Lysophospholipase L1 (2-acylglycerophosphoethanolamine, n-C18:0) (periplasm) (LPLIPAL1E180pp)
   1-Acyl-sn-glycero-3-phosphoethanolamine (n-C18:0) + H2O -> Sn-Glycero-3-phosphoethanolamine + H+ + Octadecanoate (n-C18:0)  (periplasm)
   Genes: tesA [ECD_00445]

245. Phospholipase A2 (phosphatidylethanolamine, n-C18:1) (periplasm) (PLIPA2E181pp)
   H2O + Phosphatidylethanolamine (dioctadec-11-enoyl, n-C18:1) -> 1-Acyl-sn-glycero-3-phosphoethanolamine (n-C18:1) + H+ + Octadecenoate (n-C18:1)  (periplasm)
   Genes: pldA [ECD_03700]

246. Lysophospholipase L1 (2-acylglycerophosphoethanolamine, n-C18:1) (periplasm) (LPLIPAL1E181pp)
   1-Acyl-sn-glycero-3-phosphoethanolamine (n-C18:1) + H2O -> Sn-Glycero-3-phosphoethanolamine + H+ + Octadecenoate (n-C18:1)  (periplasm)
   Genes: tesA [ECD_00445]